YGL138C (SGD:S000003106)
Organism: Saccharomyces cerevisiae S288C
Type: Gene Ontology causal activity model

Annotated activities:
- YGL138C has no recorded molecular function [no data found: GO_REF:0000015]
- YGL138C has no recorded biological process [no data found: GO_REF:0000015]
Other statements:
- YGL138C (located in prospore membrane) [high throughput direct assay: PMID 24390141]